Pathway: L-arginine biosynthesis
Organism: Bacillus caldolyticus

Class: Amino-acid biosynthesis

Sub-pathway: carbamoyl phosphate from bicarbonate
Step 1 of 1: Carbamoyl phosphate synthase small chain, gene carA, UniProt P52557, EC 6.3.5.5
  hydrogencarbonate + L-glutamine + 2 ATP + H2O = carbamoyl phosphate + L-glutamate + 2 ADP + phosphate + 2 H(+) [RHEA:18633]
  L-glutamine + H2O = L-glutamate + NH4(+) [RHEA:15889]
  Evidence for the pathway: by sequence model
Step 1 of 1: Carbamoyl phosphate synthase large chain, gene carB, UniProt P46537, EC 6.3.4.16, 6.3.5.5
  hydrogencarbonate + L-glutamine + 2 ATP + H2O = carbamoyl phosphate + L-glutamate + 2 ADP + phosphate + 2 H(+) [RHEA:18633]
  hydrogencarbonate + NH4(+) + 2 ATP = carbamoyl phosphate + 2 ADP + phosphate + 2 H(+) [RHEA:18029]
  Cofactors: Mg(2+), Mn(2+)
  Evidence for the pathway: by sequence model
